MNXR148987: 7alpha,12alpha-Dihydroxy-5beta-cholestan-3-one:NADP+delta4-oxidoreductase

Reaction: NADP(+) + 7alpha,12alpha-dihydroxy-5beta-cholestan-3-one = NADPH + 4-Cholesten-7alpha,12alpha-diol-3-one
Not balanced or not checked.

The same reaction in each source database:
- ModelSEED rxn14092 (7alpha,12alpha-Dihydroxy-5beta-cholestan-3-one:NADP+delta4-oxidoreductase): NADP + 7alpha,12alpha-Dihydroxy-5beta-cholestan-3-one = NADPH + H+ + 4-Cholesten-7alpha,12alpha-diol-3-one
